NCOR1: pathway-derived functional interactions
Reactome functional interaction network. Organism: Homo sapiens.

- NCOR1 acts on [activation, same complex, shared input] H4C1, PPARG, RBBP4, RBBP7.
- NCOR1 acts on [activation, same complex] EED, EZH2, SUZ12.
- NCOR1 acts on [activation] CBX1, DAXX, PML.
- NCOR1 acts on [catalysis, shared input] RPS27A, UBA52, UBB, UBC.
- NCOR1 acts on and is inhibited (-) by [activation, inhibition, same complex] TRIM28.
- NCOR1 inhibits (-) [inhibition, same complex, shared input] SMAD2, SMAD3, SMAD4.
- NCOR1 inhibits (-) and is acted on by [activation, catalysis, inhibition, shared input] NCOA6.
- NCOR1 inhibits (-) and is acted on by [activation, inhibition, same complex, shared input] PPARA, RORA, RORB, RORC, RXRA, TBL1X, TBL1XR1.
- NCOR1 inhibits (-) and is acted on by [activation, inhibition, shared input] CARM1, CHD9, CREBBP, EP300, HELZ2, MAML1, MAML2, MED1, NCOA1, NCOA2, NOTCH1, PPARGC1A, SMARCD3, TGS1.
- NCOR1 inhibits (-) and is acted on by [activation, inhibition] ATF2, BMAL1, CEBPA, CITED1, CLOCK, CREB1, CRTC1, CRTC2, CRTC3, MEF2C, MEF2D, NPAS2, NRIP1, RAI1, SIRT1.
- NCOR1 is acted on by [activation, same complex, shared input] MYB, RBPJ.
- NCOR1 is acted on by [activation] CDK5, HOXA1, RB1.
- NCOR1 is acted on by [catalysis, shared input] ASH2L, DPY30, KDM6A, KMT2C, KMT2D, PAGR1, PAXIP1, RBBP5, WDR5.
- NCOR1 is acted on by [expression control, same complex, shared input] RARA, RARB, RARG.
- NCOR1 is functionally linked, without direction, to [same complex, shared input] AR, ERBB4, ESR1, ESR2, ESRRA, ESRRB, ESRRG, H3-3A, H3C1, H3C15, HDAC1, HDAC10, HDAC2, HDAC3, HDAC5, HDAC7, HDAC9, HNF4A, HNF4G, MECP2, NCOR2, NR0B1, NR0B2, NR1D1, NR1D2, NR1H2, NR1H3, NR1H4, NR1I2, NR1I3, NR2C1, NR2C2, NR2C2AP, NR2E1, NR2E3, NR2F1, NR2F6, NR3C1, NR3C2, NR4A1, NR4A2, NR4A3, NR5A1, NR5A2, NR6A1, NRBF2, NRBP1, PGR, PPARD, RXRB, RXRG, SAP18, SAP30, SIN3A, SIN3B, SKI, SKIL, SNW1, TAB2, THRA, THRB, VDR.
- NCOR1 is functionally linked, without direction, to [same complex] AJUBA, COPS2, CTCF, GPS2, HTT, PCGF2, YY1.
- NCOR1 is functionally linked, without direction, to [same reaction] CALM3, TNF, TNFRSF1A.
- NCOR1 is functionally linked, without direction, to [shared input] CCNC, CDK19, CDK8, FABP1, FABP4, FAM120B, MED10, MED11, MED12, MED13, MED13L, MED14, MED15, MED16, MED17, MED18, MED19, MED20, MED21, MED22, MED23, MED24, MED25, MED26, MED27, MED28, MED29, MED30, MED31, MED4, MED6, MED7, MED8, MED9, NCOA3, PAX6, POLR2A, POLR2B, POLR2C, POLR2D, POLR2E, POLR2F, POLR2G, POLR2H, POLR2I, POLR2J, POLR2K, POLR2L, THRAP3.
- NCOR1 is inhibited by (-) [inhibition] CAMK4, PRKACA.